FCHSD2: innate immunity interactions
Curated in InnateDB. Organism: Homo sapiens.

FCHSD2 interacts with ELAVL1 (physical association; FCHSD2 rna). anti bait coimmunoprecipitation, epithelial cell, cervical cancer cell line, PMID 19322201